Causal activity model. Organism: Homo sapiens.

1. ubiquitin-like ligase-substrate adaptor activity, enabled by FBXO7 [direct assay: PMID 15145941]
   input: UXT [PMID 33010352]; RBX1 [PMID 33010352]
   occurs in: nucleus [PMID 33010352]
   part of: protein K48-linked ubiquitination (part of SCF-dependent proteasomal ubiquitin-dependent protein catabolic process (part of negative regulation of canonical NF-kappaB signal transduction)) [PMID 33010352]
   provides input for step 2 (RBX1 ubiquitin protein ligase activity) [direct assay: PMID 15145941]
2. ubiquitin protein ligase activity, enabled by RBX1 [direct assay: PMID 11027288]
   input: UXT [PMID 33010352]
   occurs in: nucleus [PMID 11027288]
   part of: SCF-dependent proteasomal ubiquitin-dependent protein catabolic process (part of negative regulation of canonical NF-kappaB signal transduction) [PMID 15103331]
   directly negatively regulates (-) step 3 (UXT transcription corepressor activity) [direct assay: PMID 11027288]
3. transcription corepressor activity, enabled by UXT [direct assay: PMID 21730289]
   occurs in: nucleus [PMID 33010352]
   part of: positive regulation of non-canonical NF-kappaB signal transduction [PMID 33010352]

Gene products: FBXO7, RBX1, UXT

Model: FBXO7 mediates proteosomal degradation of UXT causing inhibition of the NF-KappaB signaling pathway. (Human)